IscR regulon
Rhodoferax ferrireducens DSM 15236, RegPrecise 3

Biological process: Iron-sulfur cluster biogenesis
Effector: Iron-sulfur cluster redox state
Regulator family: Rrf2
Regulator locus tag: Rfer_2176
Regulog: IscR - Comamonadaceae
Regulator type: Transcription factor
Regulation mode: activator (repressor)
Size: 7 genes in 1 operons
Method: comparative genomics reconstruction; positions are relative to the first gene's start codon

Regulated operons:
- iscR-iscS-iscU-iscA-hscB-hscA-fdx. Sites: TTACCCGAGTAAATTACTTGGTTTC at -82 (score 5.2); ATACTCAACTATATTAGTCAAGTAA at -52 (score 5.6). Genes: iscR (Rfer_2176): Iron-sulfur cluster regulator IscR; iscS (Rfer_2177): Cysteine desulfurase (EC 2.8.1.7), IscS subfamily; iscU (Rfer_2178): Iron-sulfur cluster assembly scaffold protein IscU; iscA (Rfer_2179): Iron binding protein IscA for iron-sulfur cluster assembly; hscB (Rfer_2180): Chaperone protein HscB; hscA (Rfer_2181): Chaperone protein HscA; fdx (Rfer_2182): ferredoxin, 2Fe-2S type, ISC system.
